Text mining of the figure suggests these Homo sapiens genes: MIR6084, SP1, ANGPTL4, JAK2, STAT3

Caption: H-EVs induce both angiogenesis and liver metastasis, and the level of miR-6084 within H-EVs is reduced. MiR-6084 inhibits angiogenesis by transferring to endothelial cells via EVs. In endothelial cells, miR-6084 directly targets ANGPTL4 mRNA, thus inhibiting angiogenesis through the ANGPTL4-mediated JAK2/STAT3 pathway. Moreover, SP1 acts as a transcription factor regulating miR-6084 transcription, while HIF1A promotes the dephosphorylation of SP1 at Thr739 and Thr453 via PP2A, consequently facilitating Ub-proteasome degradation of SP1
Paper: MicroRNA-6084 orchestrates angiogenesis and liver metastasis in colorectal cancer via extracellular vesicles. Yang Zhang, et al. JCI Insight. 2025 Jun 10;10(14). PMC12288965, F7
Pathway figure: Proposed model of CRC-derived H-EVs promoting angiogenesis and liver metastasis through the HIF1A/SP1/miR-6084/ANGPTL4 axis
